Pathway figure: CGAS-STING pathway in anti-tumor immunity
Paper: Activating cGAS-STING pathway for the optimal effect of cancer immunotherapy. Anping Li, et al. J Hematol Oncol. 2019;12:35. PMC6444510, F2

Caption: The role of cGAS-STING pathway in anti-tumor immunity. The cGAS-STING pathway upregulates multiples steps in cancer-immunity cycle. DNA leakage not only activates STING pathway in tumor cell, but also promotes STING activation in dendritic cell by DNA uptake or cGAMP transfer. In tumor microenvironment, cGAS-STING in DC plays an important role in the cross-presentation and priming of tumor-specific CD8+ T cell. Tumor-derived DNA could be taken up by DC like protein antigen, resulting in the following upregulation of type I IFN. Type I IFN contributes to most biological effects of cGAS-STING pathway on immune cells. Firstly, type I IFN reinforces the cross-presentation of DC by promoting antigen retention and CD8α+ DC survival. Besides, DC cultured with type I IFN shows increased expression of CCR7 which indicates improved lymph node-homing capability. In addition, type I IFN upregulates the expression of multiple Th1 chemokines including CXCL9 and CXCL10 which is important for the homing of APC and trafficking of cytotoxic T lymphocytes. Abbreviations: cGAMP, cytosolic GMP-AMP; CTL, cytotoxic T lymphocytes; CTLA-4, cytotoxic T-lymphocyte-associated protein 4; CXCL9, chemokine (C-X-C motif) ligand 9; IFN, interferon; MHC, major histocompatibility complex; PD-1/PD-L1, anti-programmed death-1/programmed death-ligand 1; TA, tumor antigen; TCR, T cell receptor; Treg, regulatory T cell
